ModelSEED model template for Gram-negative bacteria, version 7. Each reaction is followed by the functional roles that bring it into a model.

H2O + Cephalosporin C <=> Acetate + H+ + Deacetylcephalosporin C (rxn02196; conditional)
Carbamoylphosphate + Deacetylcephalosporin C => Phosphate + O-Carbamoyl-deacetylcephalosporin C (rxn03545; conditional)
O2 + 2-Oxoglutarate + O-Carbamoyl-deacetylcephalosporin C => CO2 + Succinate + 7a-Hydroxy-o-carbamoyl-deacetylcephalosporin C (rxn03614; gapfilling)
S-Adenosyl-L-methionine + 7a-Hydroxy-o-carbamoyl-deacetylcephalosporin C <=> S-Adenosyl-homocysteine + H+ + Cephamycin C (rxn03615; gapfilling)
2-Oxoglutarate + Cephalosporin C <=> D-Glutamate + 7-(5-Carboxyl-5-oxopentanyl)aminocephalosporinate (rxn02197; conditional)
H2O2 + 7-(5-Carboxyl-5-oxopentanyl)aminocephalosporinate => H2O + CO2 + 7-Glutarylaminocephalosporanate (rxn05111; gapfilling)
H2O + 7-Glutarylaminocephalosporanate <=> H+ + Glutarate + 7-ACA (rxn05112; conditional)
CoA + Cephalosporin C <=> Acetyl-CoA + Deacetylcephalosporin C (rxn02198; conditional)
H2O + O2 + Cephalosporin C => NH3 + H2O2 + 7-(5-Carboxyl-5-oxopentanyl)aminocephalosporinate (rxn05110; conditional)
Isopenicillin N <=> Penicillin N (rxn02896; conditional)
O2 + 2-Oxoglutarate + Penicillin N => H2O + CO2 + Succinate + DAOC (rxn03613; conditional)
O2 + 2-Oxoglutarate + DAOC => CO2 + Succinate + Deacetylcephalosporin C (rxn03544; conditional)
H2O + 3 ATP + L-Cysteine + L-Valine + L-2-Aminoadipate => 3 PPi + 3 AMP + 6 H+ + ACV (rxn03326; conditional)
O2 + ACV => 2 H2O + Isopenicillin N (rxn03327; conditional)
H2O + Isopenicillin N + Acyl-CoA => CoA + 2 H+ + L-2-Aminoadipate + Penam (rxn07098; conditional)
H2O + Penam <=> H+ + Penicilloic acid (rxn07099; conditional)

These steps belong to the pathway Penicillin and cephalosporin biosynthesis.